IMP biosynthesis via salvage pathway in Streptococcus pneumoniae (strain ATCC BAA-255 / R6)

Class: Purine metabolism

Sub-pathway: IMP from hypoxanthine
Step 1 of 1: Hypoxanthine-guanine phosphoribosyltransferase, gene hpt (spr0011), UniProt Q8DRP8, EC 2.4.2.8
  hypoxanthine + 5-phospho-alpha-D-ribose 1-diphosphate => IMP + diphosphate [RHEA:17973]
  guanine + 5-phospho-alpha-D-ribose 1-diphosphate => GMP + diphosphate [RHEA:25424]
  Cofactors: Mg(2+)
  Location: Cytoplasm
  Evidence for the pathway: by similarity
